Apparent Mineralocorticoid Excess Syndrome
Source: PathBank, through Pathway Commons. Organism: Homo sapiens.
These relations were computed from reaction records, so a cited paper may support only one of the underlying steps.

Binary relations derived from the pathway's reactions:
AKR1C4 catalyses a step that precedes the step catalysed by AKR1D1 [PMID 18624455, 21570127].
AKR1D1 catalyses a step that precedes the step catalysed by AKR1C4 [PMID 7508385, 11158055, 12543708, 12604236, 18624455].
CYP11A1 catalyses a step that precedes the step catalysed by CYP17A1.
CYP11B1 catalyses a step that precedes the step catalysed by CYP11B2.
CYP17A1 catalyses a step that precedes the step catalysed by CYP11A1; CYP21A2 [PMID 1864962, 3038528, 3487786, 7893148, 10406467, 16541276 and 3 more]; HSD3B1 [PMID 1944309, 2243100, 2770297, 9536209, 9931027, 10406467 and 15 more].
CYP21A2 catalyses a step that precedes the step catalysed by CYP17A1, HSD11B2, HSD3B1, HSD3B2.
HSD3B1 catalyses a step that precedes the step catalysed by CYP17A1 [PMID 1714904, 1944309, 2243100, 2770297, 2843762, 8550762 and 8 more]; CYP21A2 [PMID 1496017, 1864962, 1944309, 2243100, 2770297, 3038528 and 6 more].
HSD3B2 catalyses a step that precedes the step catalysed by HSD11B2.
Each of Dihydrocortisol, 5beta-dihydroaldosterone is consumed under control of AKR1C4, AKR1D1.
Each of 3a,21-Dihydroxy-5b-pregnane-11,20-dione, 11b,21-Dihydroxy-5b-pregnane-3,20-dione, tetrahydrocortisol, Urocortisone is consumed under control of AKR1C4.
11b,17a,21-Trihydroxypreg-nenolone is consumed under control of HSD3B2.
Each of 11b-Hydroxyprogesterone, dioxygen is consumed under control of CYP21A2.
Each of 21-Deoxycortisol, electron donor is consumed under control of CYP17A1, CYP21A2.
Each of (20R,22R)-20,22-dihydroxycholesterol, 22b-Hydroxycholesterol, (20R)-17alpha,20-dihydroxycholesterol is consumed under control of CYP11A1.
20-hydroxycholesterol is consumed under control of CYP11A1, CYP17A1.
acceptor is consumed under control of CYP17A1.
Each of NAD(+), 21-hydroxypregnenolone is consumed under control of HSD3B1.
cholesterol is consumed under control of CYP11A1 [PMID 3024157, 9578606, 10888668, 11226075, 16054388, 16199348 and 2 more].
18-hydroxycorticosterone is consumed under control of CYP11B2 [PMID 1594605, 2256920, 2592361, 9177280, 9360501, 9625333 and 2 more].
pregnenolone is consumed under control of CYP17A1 [PMID 1714904, 2843762, 7893148, 8550762, 9326943, 9435441 and 14 more]; CYP21A2; HSD3B1 [PMID 1944309, 2243100, 2770297, 12832414, 16023337, 16054388].
corticosterone is consumed under control of CYP11B1, HSD11B2.
cortisone is consumed under control of AKR1D1 [PMID 25500266].
11-deoxycorticosterone is consumed under control of CYP11B1 [PMID 11196410, 16054388].
progesterone is consumed under control of AKR1D1 [PMID 18624455, 30928400]; CYP11B2; CYP17A1 [PMID 1714904, 2843762, 7893148, 8550762, 9326943, 9435441 and 12 more]; CYP21A2 [PMID 1496017, 1864962, 3038528, 3267225, 3487786, 8518786 and 7 more].
3alpha-hydroxy-5beta-pregnan-20-one is consumed under control of AKR1C4 [PMID 12604236].
17alpha-hydroxyprogesterone is consumed under control of CYP11B1; CYP21A2 [PMID 1864962, 3038528, 3487786, 16541276, 18381579, 18381580 and 1 more].
cortisol is consumed under control of AKR1D1 [PMID 21276783, 30928400]; HSD11B2 [PMID 1885595, 2889032, 7859916, 11673786, 15466942, 17515840 and 3 more]; HSD3B2.
17,21-dihydroxy-5beta-pregnane-3,11,20-trione is consumed under control of AKR1C4 [PMID 8543560]; AKR1D1.
17alpha,21-dihydroxypregnenolone is consumed under control of CYP11B1, CYP21A2, HSD3B1.
11-deoxycortisol is consumed under control of CYP11B1 [PMID 1594605, 1741400, 2022736, 2592361, 8506298, 8768848 and 8 more].
17alpha-hydroxypregnenolone is consumed under control of CYP21A2; HSD3B1 [PMID 1944309, 2243100, 2770297, 12205101, 12832414].
5alpha-pregnane-3,20-dione is consumed under control of AKR1C4 [PMID 7382504, 10998348, 12604236]; AKR1D1.
Tetrahydrocorticosterone is consumed under control of AKR1C4, HSD11B1.
Dihydrocortisol is used to produce cortisol, tetrahydrocortisol.
Each of 3a,21-Dihydroxy-5b-pregnane-11,20-dione, 11-dehydrocorticosterone is used to produce 21-Hydroxy-5b-pregnane-3,11,20-trione.
11b,17a,21-Trihydroxypreg-nenolone is used to produce cortisol.
11b,21-Dihydroxy-5b-pregnane-3,20-dione is used to produce Tetrahydrocorticosterone.
11b-Hydroxyprogesterone is used to produce acceptor, corticosterone.
21-Deoxycortisol is used to produce 11b-Hydroxyprogesterone, acceptor, cortisol, electron donor.
(20R,22R)-20,22-dihydroxycholesterol is used to produce 4-methylpentanal, pregnenolone [PMID 3024157, 9578606, 21636783].
20-hydroxycholesterol is used to produce (20R)-17alpha,20-dihydroxycholesterol, (20R,22R)-20,22-dihydroxycholesterol.
electron donor is used to produce 11-deoxycorticosterone, 11-deoxycortisol, 17alpha-hydroxypregnenolone, 17alpha-hydroxyprogesterone, 21-hydroxypregnenolone, acceptor, corticosterone, cortisol, water.
acceptor is used to produce 11b-Hydroxyprogesterone, electron donor.
dioxygen is used to produce 11-deoxycorticosterone, acceptor, water.
NAD(+) is used to produce NADH, hydron, progesterone.
cholesterol is used to produce 20-hydroxycholesterol [PMID 1525048]; 22b-Hydroxycholesterol.
18-hydroxycorticosterone is used to produce aldosterone [PMID 2256920, 2592361].
pregnenolone is used to produce 21-hydroxypregnenolone, NADH, acceptor, hydron; progesterone [PMID 16023337]; 17alpha-hydroxypregnenolone [PMID 7893148, 10406467].
corticosterone is used to produce 11-dehydrocorticosterone, 11b,21-Dihydroxy-5b-pregnane-3,20-dione; 18-hydroxycorticosterone [PMID 2256920, 2592361].
Each of cortisone, Urocortisone is used to produce 17,21-dihydroxy-5beta-pregnane-3,11,20-trione.
11-deoxycorticosterone is used to produce corticosterone [PMID 1741400, 2592361].
progesterone is used to produce 11b-Hydroxyprogesterone, 5alpha-pregnane-3,20-dione, acceptor, water; 11-deoxycorticosterone [PMID 3038528, 3487786, 16541276, 18381579, 18381580]; 17alpha-hydroxyprogesterone [PMID 7893148, 10406467].
3alpha-hydroxy-5beta-pregnan-20-one is used to produce 5alpha-pregnane-3,20-dione.
17alpha-hydroxyprogesterone is used to produce 21-Deoxycortisol, acceptor; 11-deoxycortisol [PMID 3038528, 3487786, 16541276, 18381579, 18381580].
cortisol is used to produce 11b,17a,21-Trihydroxypreg-nenolone, Dihydrocortisol; cortisone [PMID 1885595, 2889032, 7859916, 11673786, 15466942].
17,21-dihydroxy-5beta-pregnane-3,11,20-trione is used to produce Urocortisone, cortisone.
17alpha,21-dihydroxypregnenolone is used to produce 11-deoxycortisol, 11b,17a,21-Trihydroxypreg-nenolone, 17alpha-hydroxypregnenolone.
21-hydroxypregnenolone is used to produce 11-deoxycorticosterone.
tetrahydrocortisol is used to produce Dihydrocortisol.
11-deoxycortisol is used to produce cortisol [PMID 1741400, 2592361, 9536209, 15755848].
17alpha-hydroxypregnenolone is used to produce 17alpha-hydroxyprogesterone [PMID 12205101]; 17alpha,21-dihydroxypregnenolone.
5alpha-pregnane-3,20-dione is used to produce 3alpha-hydroxy-5beta-pregnan-20-one, progesterone.
22b-Hydroxycholesterol is used to produce (20R,22R)-20,22-dihydroxycholesterol.
(20R)-17alpha,20-dihydroxycholesterol is used to produce 17alpha-hydroxypregnenolone, 4-methylpentanal.
5beta-dihydroaldosterone is used to produce 3alpha,11beta,21-Trihydroxy-20-oxo-5beta-pregnan-18-al, aldosterone.
Tetrahydrocorticosterone is used to produce 11b,21-Dihydroxy-5b-pregnane-3,20-dione, 3a,21-Dihydroxy-5b-pregnane-11,20-dione.
AKR1C4 controls production of 11b,21-Dihydroxy-5b-pregnane-3,20-dione, 17,21-dihydroxy-5beta-pregnane-3,11,20-trione, 21-Hydroxy-5b-pregnane-3,11,20-trione, 3alpha,11beta,21-Trihydroxy-20-oxo-5beta-pregnan-18-al, 3alpha-hydroxy-5beta-pregnan-20-one, 5alpha-pregnane-3,20-dione, Dihydrocortisol, Tetrahydrocorticosterone, Urocortisone, tetrahydrocortisol.
AKR1D1 controls production of 17,21-dihydroxy-5beta-pregnane-3,11,20-trione, Dihydrocortisol, aldosterone, cortisol, cortisone, progesterone; 5alpha-pregnane-3,20-dione [PMID 18624455].
CYP11A1 controls production of (20R,22R)-20,22-dihydroxycholesterol [PMID 3024157, 9578606]; 17alpha-hydroxypregnenolone, 20-hydroxycholesterol, 22b-Hydroxycholesterol; pregnenolone [PMID 11226075, 16054388, 16232916, 19900470]; 4-methylpentanal [PMID 16232916].
CYP11B1 controls production of 11b,17a,21-Trihydroxypreg-nenolone, 18-hydroxycorticosterone, 21-Deoxycortisol; corticosterone [PMID 16054388]; cortisol [PMID 1741400, 2592361, 9536209, 16054388, 19900470, 22172629].
CYP11B2 controls production of 11b-Hydroxyprogesterone; aldosterone [PMID 1741400, 2256920, 2592361, 12525251, 12783697, 15731365 and 4 more].
CYP17A1 controls production of (20R)-17alpha,20-dihydroxycholesterol, 11b-Hydroxyprogesterone, acceptor, electron donor; 17alpha-hydroxyprogesterone [PMID 7893148, 10406467, 16030167, 17194026, 17386955, 21427057 and 1 more]; 17alpha-hydroxypregnenolone [PMID 7893148, 10406467, 16030167, 17194026, 17386955, 29100959].
CYP21A2 controls production of 17alpha,21-dihydroxypregnenolone, 17alpha-hydroxypregnenolone, 21-hydroxypregnenolone, acceptor, corticosterone, cortisol, water; 11-deoxycorticosterone [PMID 1864962, 3038528, 3487786, 16541276, 17194026, 18381579 and 1 more]; 11-deoxycortisol [PMID 1864962, 3038528, 3487786, 16541276, 18381579, 18381580].
HSD11B1 controls production of 3a,21-Dihydroxy-5b-pregnane-11,20-dione.
HSD11B2 controls production of cortisone [PMID 1885595, 2889032, 7859916, 11673786, 15466942, 17515840 and 2 more]; 11-dehydrocorticosterone.
HSD3B1 controls production of 11-deoxycorticosterone, 11-deoxycortisol, NADH, hydron; progesterone [PMID 1944309, 2243100, 2770297, 12832414, 16023337, 16054388]; 17alpha-hydroxyprogesterone [PMID 2243100, 12205101].
HSD3B2 controls production of 11b,17a,21-Trihydroxypreg-nenolone, cortisol.
11b-Hydroxyprogesterone reacts with electron donor.
21-Deoxycortisol reacts with acceptor, electron donor.
electron donor reacts with 17alpha-hydroxyprogesterone, dioxygen, pregnenolone, progesterone.
dioxygen reacts with progesterone.
NAD(+) reacts with pregnenolone.

Genes (11): AKR1C4, AKR1D1, CYP11A1, CYP11B1, CYP11B2, CYP17A1, CYP21A2, HSD11B1, HSD11B2, HSD3B1, HSD3B2
Small molecules (42): (20R)-17alpha,20-dihydroxycholesterol; (20R,22R)-20,22-dihydroxycholesterol; 11-dehydrocorticosterone; 11-deoxycorticosterone; 11-deoxycortisol; 11b,17a,21-Trihydroxypreg-nenolone; 11b,21-Dihydroxy-5b-pregnane-3,20-dione; 11b-Hydroxyprogesterone; 17,21-dihydroxy-5beta-pregnane-3,11,20-trione; 17alpha,21-dihydroxypregnenolone; 17alpha-hydroxypregnenolone; 17alpha-hydroxyprogesterone; 18-hydroxycorticosterone; 20-hydroxycholesterol; 21-Deoxycortisol; 21-Hydroxy-5b-pregnane-3,11,20-trione; 21-hydroxypregnenolone; 22b-Hydroxycholesterol; 3a,21-Dihydroxy-5b-pregnane-11,20-dione; 3alpha,11beta,21-Trihydroxy-20-oxo-5beta-pregnan-18-al; 3alpha-hydroxy-5beta-pregnan-20-one; 4-methylpentanal; 5alpha-pregnane-3,20-dione; 5beta-dihydroaldosterone; Dihydrocortisol; NAD(+); NADH; Tetrahydrocorticosterone; Urocortisone; acceptor; aldosterone; cholesterol; corticosterone; cortisol; cortisone; dioxygen; electron donor; hydron; pregnenolone; progesterone; tetrahydrocortisol; water